GFI1: pathway-derived functional interactions
Reactome functional interaction network. Organism: Homo sapiens.

- GFI1 is acted on by [activation, same complex, shared input] ZBTB17.
- GFI1 is acted on by [expression control, same complex, shared input] MAX.
- GFI1 is acted on by [expression control] BATF, BCL11A, CHD2, CTBP2, EBF1, EP300, IRF4, MEF2A, NFKB1, PAX5, POU2F2, SP1, SPI1, SUZ12, TCF12, USF1, USF2.
- GFI1 is functionally linked, without direction, to [same complex, shared input] DNMT3A, MYC.